Pathway figure: Cancer and cell death related pathways were upregulated.A) Genes in this pathway are involved in cancer, tissue development, and embryonic development
Paper: Exposure to ionizing radiation induced persistent gene expression changes in mouse mammary gland. Kamal Datta, et al. Radiat Oncol. 2012;7:205-205. PMC3551737, Figure 9

Caption: Cancer and cell death related pathways were upregulated.A) Genes in this pathway are involved in cancer, tissue development, and embryonic development. B) The twelfth network had a score of 8 and 9 genes from the data set are associated with the network which is involved in cellular movement, cell death, and immune cell trafficking.
